Data on one enzyme class from the literature (BRENDA) (part 18 of 21)
Reaction: Release of an N-terminal amino acid, Xaa-/-Yaa- from a peptide, amide or arylamide. Xaa is preferably Ala, but may be most amino acids including Pro (slow action). When a terminal hydrophobic residue is followed by a prolyl residue, the two may be released as an intact Xaa-Pro dipeptide

Subunits (continued):
- monomer (1 * 98750, recombinant enzyme, mass spectrometry); Escherichia coli [Golich 2006]
- More the enzyme contains the GAMEN motif of gluzincin aminopeptidases; Helicoverpa armigera [Wang 2005a]
- tetramer (alpha,beta, 2 * 91000 + 2 * 71000, enzyme I, SDS-PAGE); Rattus norvegicus [Gray 1977]

Molecular weight:
- 100000 Da (SDS-PAGE); Bombyx mori [Tomita 1994]
- 102000 Da (x * 102000, about, isozyme APN2, sequence calculation, x * 104000, about, isozyme APN4, sequence calculation, x * 106000, about, isozyme APN1, sequence calculation, x * 110000, about, isozyme APN3, sequence calculation); Trichoplusia ni [Wang 2005b]
- 104000 Da (x * 102000, about, isozyme APN2, sequence calculation, x * 104000, about, isozyme APN4, sequence calculation, x * 106000, about, isozyme APN1, sequence calculation, x * 110000, about, isozyme APN3, sequence calculation); Trichoplusia ni [Wang 2005b]
- 106000 Da (gel filtration); Anopheles gambiae [Zhang 2008a]
- 106000 Da (x * 102000, about, isozyme APN2, sequence calculation, x * 104000, about, isozyme APN4, sequence calculation, x * 106000, about, isozyme APN1, sequence calculation, x * 110000, about, isozyme APN3, sequence calculation); Trichoplusia ni [Wang 2005b]
- 108000 Da (2 * 108000, SDS-PAGE); Homo sapiens [McClellan 1980]
- 110000 Da (deduced from cDNA sequence); Homo sapiens, Rattus norvegicus [Olsen 1988, Watt 1989, Malfroy 1989]
- 110000 Da (in Sf12 cells infected with recombinant baculovirus containing full-length APN,1 the anti-APN1 antibody detects a 110000 Da band, gel filtration); Aedes aegypti [Chen 2009]
- 110000 Da (isozyme APN4); Bombyx mori [Adang 2004]
- 110000 Da (x * 102000, about, isozyme APN2, sequence calculation, x * 104000, about, isozyme APN4, sequence calculation, x * 106000, about, isozyme APN1, sequence calculation, x * 110000, about, isozyme APN3, sequence calculation); Trichoplusia ni [Wang 2005b]
- 112000 Da (calculated from amino acid sequence); Aedes aegypti [Chen 2009]
- 113600 Da (x * 113600, amino acid sequence calculation); Bombyx mori [Nakanishi 2002]
- 120000 Da (SDS-PAGE); Oryctolagus cuniculus, Manduca sexta, Lymantria dispar [Feracci 1980, Denholf 1997, Lee 1996]
- 120000 Da (gel filtration); Manduca sexta [Stephens 2004]
- 120000 Da (isozyme APN1); Bombyx mori, Epiphyas postvittana [Adang 2004]
- 120000-170000 Da; Heliothis virescens [Adang 2004]
- 130000 Da (SDS-PAGE); Rattus norvegicus [Kozak 1982]
- 130000 Da (kidney brush border enzyme, gel filtration); Sus scrofa [Turner 2004]
- 130000 Da (recombinant isozyme APN1 from Sf9 cells); Plutella xylostella [Adang 2004]
- 131000 Da (SDS-PAGE); Sus scrofa [Liu 2009b]
- 132000 Da (2 * 132000); Homo sapiens [Tokioka-Terao 1984]
- 137000-153000 Da (light scattering, native PAGE, SDS-PAGE); Homo sapiens [Huang 1997]
- 140000 Da; Capra hircus [Mabjeesh 2005]
- 140000 Da (2 * 140000, SDS-PAGE); Rattus norvegicus [Kim 1976]
- 140000 Da (SDS-PAGE); Rattus norvegicus [Watt 1989]
- 140000 Da (native enzyme, gel filtration); Aedes aegypti [Chen 2009]
- 143000 Da (SDS-PAGE); Homo sapiens [Menrad 1993]
- 150000 Da; Homo sapiens [Zhang 2008b]
- 150000 Da (SDS-PAGE); Homo sapiens [Cai 2008]
- 150000 Da (about, gel filtration); Gallus gallus [Jamadar 2003]
- 150000 Da (gel filtration); Sus scrofa [Nam 2010]
- 160000 Da; Homo sapiens [Bauvois 2006]
- 160000 Da (about 160000 Da); Homo sapiens [Mina-Osorio 2008]
- 160000 Da (peptidase II, density gradient centrifugation); Rattus norvegicus [Wojnarowska 1975]
- 162000 Da (SDS-PAGE); Sus scrofa [Sj¸str¸m 1978]
- 166000 Da (1 * 170000, mannose-rich precursor, SDS-PAGE, 1 * 166000, complex glycosylated mature enzyme, SDS-PAGE, 1 * 190000, about, recombinant GFP-tagged complex glycosylated mature enzyme, SDS-PAGE); Homo sapiens [Alfalah 2006]
- 170000 Da (1 * 170000, mannose-rich precursor, SDS-PAGE, 1 * 166000, complex glycosylated mature enzyme, SDS-PAGE, 1 * 190000, about, recombinant GFP-tagged complex glycosylated mature enzyme, SDS-PAGE); Homo sapiens [Alfalah 2006]
- 175000 Da (gel filtration); Cavia porcellus [Krstanovic 2006]
- 180000 Da (SDS-PAGE); Torpedo marmorata [O'Callaghan B.; Synguelakis 1994]
- 180000 Da (enzyme II, PAGE); Rattus norvegicus [Gray 1977]
- 190000 Da (1 * 170000, mannose-rich precursor, SDS-PAGE, 1 * 166000, complex glycosylated mature enzyme, SDS-PAGE, 1 * 190000, about, recombinant GFP-tagged complex glycosylated mature enzyme, SDS-PAGE); Homo sapiens [Alfalah 2006]
- 190000 Da (gel filtration); Bombyx mori [Shitomi 2006]
- 200000 Da (gel filtration); Cucumis sativus [Yamauchi 2001]
- 206000 Da (gel filtration); Homo sapiens [McClellan 1980]
- 210800 Da (equilibrium centrifugation); Homo sapiens [Tokioka-Terao 1984]
- 230000 Da (peptidase I, density gradient centrifugation); Rattus norvegicus [Wojnarowska 1975]
- 240000 Da (gel filtration); Homo sapiens [Tokioka-Terao 1984]
- 244000 Da (equilibrium centrifugation); Sus scrofa [Maroux 1973]
- 260000 Da (the protein present in sera of patients with cholestatic diseases is later found to be a high molecular isoform of CD13 (260 kDa)); Homo sapiens [Mina-Osorio 2008]
- 280000 Da (gel filtration); Sus scrofa, Rattus norvegicus [Wachsmuth 1966a, Kim 1976]
- 320000 Da (enzyme I, PAGE); Rattus norvegicus [Gray 1977]
- 46000 Da (x * 46000, SDS-PAGE); Spodoptera litura [Budatha 2007]
- 58000 Da (SDS-PAGE); Bos taurus [Migita 2006]
- 59000 Da (gel filtration); Mizuhopecten yessoensis [Umetsu 2003]
- 61000 Da (1 * 61000, SDS-PAGE); Mizuhopecten yessoensis [Umetsu 2003]
- 66000 Da (1 * 94000 + 1 * 66000, SDS-PAGE); Gallus gallus [Jamadar 2003]
- 66000 Da (x * 66000, SDS-PAGE); Novosphingobium capsulatum [Byun 2001]
- 71000 Da (alpha,beta, 2 * 91000 + 2 * 71000, enzyme I, SDS-PAGE); Rattus norvegicus [Gray 1977]
- 75000 Da (2 * 75000); Homo sapiens [Zhang 2008b]
- 80000 Da (gel filtration, SDS-PAGE); Escherichia coli [Yoshimoto 1988]
- 87000 Da (1 * 87000, SDS-PAGE); Escherichia coli [McCaman 1982]
- 90000 Da; Tenebrio molitor [Adang 2004]
- 90000 Da (SDS-PAGE); Escherichia coli [Bhosale 2010]
- 91000 Da (2 * 91000, enzyme II); Rattus norvegicus [Gray 1977]
- 91000 Da (SDS-PAGE); Trypanosoma congolense [Pillay 2013]
- 91000 Da (alpha,beta, 2 * 91000 + 2 * 71000, enzyme I, SDS-PAGE); Rattus norvegicus [Gray 1977]
- 94000 Da (1 * 94000 + 1 * 66000, SDS-PAGE); Gallus gallus [Jamadar 2003]
- 94986 Da (1 * 95000, SDS-PAGE, 1 * 94986, calculated); Streptomyces sp. [Hatanaka 2007]
- 95000 Da (2 * 95000, SDS-PAGE); Cucumis sativus [Yamauchi 2001]
- 95000 Da (SDS-PAGE); Lactococcus lactis [Exterkate 1992]
- 95000 Da (gel filtration); Streptomyces lividans, Streptomyces sp., Neisseria meningitidis [Butler 2004, Hatanaka 2007, Nocek 2007]
- 96000 Da (1 * 96000, SDS-PAGE); Brucella melitensis [Contreras-Rodriguez 2003]
- 96400 Da (2 * 96400, isozyme APN96, SDS-PAGE); Bombyx mori [Shitomi 2006]
- 97000 Da (gel filtration); Brucella melitensis [Contreras-Rodriguez 2003]
- 97634 Da (x * 97634, sequence calculation); Saccharomyces cerevisiae [Caprioglio 2004]
- 98000 Da (SDS-PAGE); Streptococcus salivarius [Midwinter R.G.; Pritchard 1994]
- 98000 Da (gel filtration); Brucella melitensis [Contreras-Rodriguez 2006]
- 98750 Da (mass spectrometry); Escherichia coli [Golich 2006]
- 99000 Da (gel filtration); Escherichia coli [Golich 2006]
- 99000 Da (x * 99000, SDS-PAGE); Escherichia coli [Onohara 2006]

pH optimum:
- 6; Gallus gallus [Jamadar 2003]
- 6.5-7.6 (assay at, dependent on substrate used); Homo sapiens [Kunii 2005]
- 6.75-7 (substrate Ala-2-naphtylamide); Homo sapiens [Lalu 1986]
- 6.9-7 (substrate Lys-p-nitroanilide); Streptococcus salivarius [Midwinter R.G.; Pritchard 1994]
- 7; Homo sapiens, Brucella melitensis, Mizuhopecten yessoensis, Streptomyces sp. [McClellan 1980, Contreras-Rodriguez 2003, Umetsu 2003, Hatanaka 2007]
- 7 (assay at); Escherichia coli, Homo sapiens [Golich 2006, Bizon 2017]
- 7-7.2; Lactococcus lactis [Exterkate 1992]
- 7-7.5; Sus scrofa, Homo sapiens [Delange 1971, Tokioka-Terao 1984]
- 7-7.5 (dependent on substrate concentration); Homo sapiens, Sus scrofa [Turner 2004]
- 7.2 (assay at); Homo sapiens [Kehlen 2004]
- 7.2-7.4; Novosphingobium capsulatum [Byun 2001]
- 7.4 (assay at); Cavia porcellus, Homo sapiens, Rattus norvegicus, Oryctolagus cuniculus, Ovis aries, Sus scrofa, Gallus gallus [Acartuerk 2001, Shim 2004, Sihn 2006, Gabrilovac 2004, Mina-Osorio 2006a, Gasparello-Clemente 2003, Gong 2016]
- 7.5; Homo sapiens, Rattus norvegicus, Escherichia coli, Bos taurus [Huang 1997, Gray 1977, Wojnarowska 1975, Yoshimoto 1988, Migita 2006]
- 7.5 (around pH 7.5); Bos taurus [Migita 2006]
- 7.5 (assay at); Saccharomyces cerevisiae, Eimeria tenella, Neisseria meningitidis, Rattus norvegicus [Caprioglio 2004, Fetterer 2005, Weglarz-Tomczak 2013, Shibata 2016]
- 7.5-8 (substrate Ala-Gly); Rattus norvegicus [Tate 1985]
- 8; Tenebrio molitor, Trypanosoma congolense [Adang 2004, Pillay 2013]
- 8 (assay at); Escherichia coli [Bhosale 2010, Bhosale 2013]
- 8-8.5; Bombyx mori [Shitomi 2006]
- 8-9; Escherichia coli, Cucumis sativus [McCaman 1982, Yamauchi 2001]
- 8.5-9 (maximum rate of hydrolysis of Leu-p-nitroanilide or Ala-p-nitroanilide, maximum substrate affinity at pH 7.0-7.3); Sus scrofa [Wachsmuth 1966a]
- 8.7 (assay at); Rattus norvegicus [Quesada 2017]
- 8.9; Bombyx mori [Tomita 1994]
- 9 (at high substrate concentrations); Sus scrofa [Delange 1971]

pH range:
- 5.8-7.6 (substrate Lys-p-nitroanilide, greater than 50% of maximum activity between pH 5.8 and pH 7.6); Streptococcus salivarius [Midwinter R.G.; Pritchard 1994]
- 6-9 (no activity below pH 6.0 and above pH 9.0); Brucella melitensis [Contreras-Rodriguez 2003]
- 7-8 (90% of maximal activity at pH 7.0 and pH 8.0); Rattus norvegicus [Gray 1977]

Temperature optimum:
- 22 °C (assay at room temperature); Eimeria tenella [Fetterer 2005]
- 25 °C (assay at); Homo sapiens [Bizon 2017]
- 30 °C (assay at); Citrullus lanatus subsp. vulgaris, Mizuhopecten yessoensis [Barth 2005, Umetsu 2003]
- 32-37 °C (assay at); Homo sapiens [Alfalah 2006]
- 35 °C (substrate Lys-p-nitroanilide); Streptococcus salivarius [Midwinter R.G.; Pritchard 1994]
- 35-40 °C; Streptomyces sp. [Hatanaka 2007]
- 37 °C (assay at); Cavia porcellus, Homo sapiens, Rattus norvegicus, Oryctolagus cuniculus, Ovis aries, Cucumis sativus, Bos taurus, Sus scrofa, Mus musculus, Gallus gallus, Caenorhabditis elegans, Heterodera glycines, Escherichia coli, Neisseria meningitidis, Trypanosoma congolense [Acartuerk 2001, Irazusta 2003, Taracha 2004, Yamauchi 2001, Migita 2006, Shim 2004, Aozuka 2004, Sihn 2006, Gabrilovac 2004, Kehlen 2004, Cowburn 2006, Mina-Osorio 2006a, Kunii 2005, Masler 2004, Gasparello-Clemente 2003, Golich 2006, Bhosale 2010, Weglarz-Tomczak 2013, Pillay 2013, Bhosale 2013, Shibata 2016, Gong 2016, Quesada 2017]
- 37 °C (in vivo assay at); Homo sapiens [Saitoh 2006, Chang 2005]
- 37-40 °C; Lactococcus lactis [Exterkate 1992]
- 40 °C; Brucella melitensis [Contreras-Rodriguez 2003, Contreras-Rodriguez 2006]
- 40 °C (activity was measured for 5 min); Escherichia coli [Yoshimoto 1988]
- 40-50 °C; Gallus gallus [Jamadar 2003]
- 43 °C; Novosphingobium capsulatum [Byun 2001]
- 60 °C (substrate Leu-p-nitroanilide); Sus scrofa [Wachsmuth 1966a]
- 70 °C (substrate Gly-p-nitroanilide); Sus scrofa [Wachsmuth 1966a]

Temperature range:
- 10-65 °C (low activity below and no activity above); Streptococcus salivarius [Midwinter R.G.; Pritchard 1994]
- 20-37 °C (higher activity at 37°C); Rattus norvegicus, Oncorhynchus mykiss, Sparus aurata [Agirregoitia 2005]
- 37-60 °C (decreased activity above 50°C, 15% of maximal activity at 60°C); Brucella melitensis [Contreras-Rodriguez 2003]

pI:
- 4.8 (isoelectric chromatofocusing); Brucella melitensis [Contreras-Rodriguez 2003]
- 5 (about); Sus scrofa [Turner 2004]
- 5.1 (sequence calculation); Saccharomyces cerevisiae [Caprioglio 2004]
- 5.2 (isoelectric focusing); Mizuhopecten yessoensis [Umetsu 2003]
- 7.4; Tenebrio molitor [Adang 2004]

pH stability:
- 3.5-11 (stable for at least 3 h); Sus scrofa [Wachsmuth 1966a]
- 4-8 (stable, purified enzyme); Mizuhopecten yessoensis [Umetsu 2003]
- 6-10 (stable); Homo sapiens [Huang 1997]
- 6-8.5 (stable within this range, complete loss of activity above or below); Brucella melitensis [Contreras-Rodriguez 2006]
- 7.5-9 (stable for 1h at 30°C); Escherichia coli [Yoshimoto 1988]
- 9-11 (fairly stable); Bombyx mori [Tomita 1994]

Thermal stability:
- 45 °C (20 min, purified enzyme, loss of 40% activity); Novosphingobium capsulatum [Byun 2001]
- 50 °C (20 min, purified enzyme, inactivation); Novosphingobium capsulatum [Byun 2001]
- 50 °C (loss of 95% activity within 30 min); Brucella melitensis [Contreras-Rodriguez 2003]
- 50 °C (stable for at least 30 min); Homo sapiens [Huang 1997]
- 55 °C (10 min, purified enzyme, stable); Bos taurus [Migita 2006]
- 55 °C (5 min, 50% residual activity); Streptomyces sp. [Hatanaka 2007]
- 55 °C (melting temperature); Escherichia coli [Bhosale 2010]
- 55 °C (stable for at least 30 min); Homo sapiens [Tokioka-Terao 1984]
- 55-65 °C (stable up to 55°C, but stability is almost lost at 65°C); Bos taurus [Migita 2006]
- 65 °C (10 min, purified enzyme, almost loss of activity); Bos taurus [Migita 2006]
- 65 °C (60% activity); Homo sapiens [Lalu 1986]
- 65 °C (completely inactivated after 30 min); Homo sapiens [Tokioka-Terao 1984]
- 65 °C (stable); Sus scrofa [Wachsmuth 1966a]
- 70 °C (50% loss of activity after 10 min); Sus scrofa [Wachsmuth 1966a]

Enzyme: EC 3.4.11.2: membrane alanyl aminopeptidase.

References:
[Delange 1971] Delange, R.J.; Smith, E.L. Leucine aminopeptidase and other N-terminal exopeptidases (1971), The Enzymes, 2nd Ed. (Boyer, P. D. , Lardy, H. , Myrbäck, K. , eds. ), 3, 81-118.
[Menrad 1993] Menrad, A.; Speicher, D.; Wacker, J.; Herlyn, M. Biochemical and functional characterization of aminopeptidase N expressed by human melanoma cells (1993), Cancer Res., 53, 1450-1455.
[O'Callaghan B.; Synguelakis 1994] O'Callaghan B.; Synguelakis, M.; Le Gal La Salle, G.; Morel,N. Characterization of aminopeptidase N from Torpedo marmorata kidney (1994), Biol. Cell., 81, 121-130.
[Lalu 1986] Lalu, K.; Lampelo, S.; Vanha-Perttula, T. Characterization of three aminopeptidases purified from maternal serum (1986), Biochim. Biophys. Acta, 873, 190-197.
[Exterkate 1992] Exterkate, F.A.; De Jong.M.; De Veer G.J.C.M.; Baankreis, R. Location and characterization of aminopeptidase N in Lactococcus lactis subsp. cremoris HP (1992), Appl. Microbiol. Biotechnol., 37, 46-54.
[Tate 1985] Tate, S.S. Microvillus membrane peptidases that catalyze hydrolysis of cysteinylglycine and its derivatives (1985), Methods Enzymol., 113, 471-484.
[Midwinter R.G.; Pritchard 1994] Midwinter R.G.; Pritchard, G.G. Aminopeptidase N from Streptococcus salivarius subsp. thermophilus NCDO 573: purification and properties (1994), J. Appl. Bacteriol., 77, 288-295.
[Kozak 1982] Kozak, E.M.; Tate, S.S. Glutathione-degrading enzymes of microvillus membranes (1982), J. Biol. Chem., 257, 6322-6327.
[Huang 1997] Huang, K.; Takahara, S.; Kinouchi, T.; Takeyama, M.; Ishida, T.; Ueyama, H.; Nishi, K.; Ohkubo, I. Alanyl aminopeptidase from human seminal plasma: purification, characterization, and immunohistochemical localization in the male genital tract (1997), J. Biochem., 122, 779-787.
[McClellan 1980] McClellan, J.B.; Garner, C.W. Purification and properties of human intestine alanine aminopeptidase (1980), Biochim. Biophys. Acta, 613, 160-167.
[Sj¸str¸m 1978] Sj¸str¸m, H.; Noren, O.; Jeppesen, L.; Staun, M.; Svensson, B.; Christiansen, L. Purification of different amphiphilic forms of a microvillus aminopeptidase from pig small intestine using immunoadsorbent chromatography (1978), Eur. J. Biochem., 88, 503-511.
[Feracci 1980] Feracci, H.; Maroux, S. Rabbit intestinal aminopeptidase N. Purification and molecular properties (1980), Biochim. Biophys. Acta, 599, 448-463.
[Gray 1977] Gray, G.M.; Santiago, N.A. Intestinal surface amino-oligopeptidases. I. Isolation of two weight isomers and their subunits from rat brush border (1977), J. Biol. Chem., 252, 4922-4928.
[Maroux 1973] Maroux, S.; Louvard, D.; Baratti, J. The aminopeptidase from hog intestinal brush border (1973), Biochim. Biophys. Acta, 321, 282-295.
[Wachsmuth 1966a] Wachsmuth, E.D.; Fritze, I.; Pfleiderer, G. An aminopeptidase occurring in pig kidney. I. An improved method of preparation. Physical and enzymic properties (1966), Biochemistry, 5, 169-174.
[Kim 1976] Kim, Y.S.; Brophy, E.J. Rat intestinal brush border membrane peptidases. I. Solubilization, purification, and physicochemical properties of two different forms of the enzyme (1976), J. Biol. Chem., 251, 3199-3205.
[Olsen 1988] Olsen, J.; Cowell, G.M.; Konigshofer, E.; Danielsen, E.M.; Moller, J.; Laustsen, L.; Hansen, O.C.; Welinder, K.G.; Engberg, J.; Hunziker, W.; Spiess, M.; Sj¸str¸m, H.; Noren, O. Complete amino acid sequence of human intestinal aminopeptidase N as deduced from cloned cDNA (1988), FEBS Lett., 238, 307-314.
[Tokioka-Terao 1984] Tokioka-Terao, M.; Hiwada, K.; Kokubu, T. Purification and characterization of aminopeptidase N from human plasma (1984), Enzyme, 32, 65-75.
[Wojnarowska 1975] Wojnarowska, F.; Gray, G.M. Intestinal surface peptide hydrolases: identification and characterization of three enzymes from rat brush border (1975), Biochim. Biophys. Acta, 403, 147-160.
[Tomita 1994] Tomita, M.; Obara, H.; Takesue, Y.; Tamura, H.O.; Miyajima, S.; Taguchi, R.; Ikezawa, H. The interaction of human serum albumin in the native and fully reduced states with apolipoprotein E, serum amyloid protein and very low density lipoproteins from human plasma (1994), Int. J. Biochem., 26, 977-986.
[Watt 1989] Watt, V.M.; Yip, C.C. Amino acid sequence deduced from a rat kidney cDNA suggests it encodes the Zn-peptidase aminopeptidase N (1989), J. Biol. Chem., 264, 5480-5487.
[Denholf 1997] Denholf, P.; Hendrickx, K.; Van Damme, J.; Jansens, S.; Peferoen, M.; Degheele, D.; Van Rie, J. Cloning and characterization of Manduca sexta and Plutella xylostella midgut aminopeptidase N enzymes related to Bacillus thuringiensis toxin-binding proteins (1997), Eur. J. Biochem., 248, 748-761.
[Lee 1996] Lee, M.K.; You, T.H.; Young, B.A.; Cotrill, J.A.; Valaitis, A.P.; Dean, D.H. Aminopeptidase N purified from gypsy moth brush border membrane vesicles is a specific receptor for Bacillus thuringiensis CryIAc toxin (1996), Appl. Environ. Microbiol., 62, 2845-2849.
[Malfroy 1989] Malfroy, B.; Kado-Fong, H.; Gros, C.; Giros, B.; Schwartz, J.C.; Hellmiss, R. Molecular cloning and amino acid sequence of rat kidney aminopeptidase M: a member of a super family of zinc-metallohydrolases (1989), Biochem. Biophys. Res. Commun., 161, 236-241.
[Yoshimoto 1988] Yoshimoto, T.; Tamesa, Y.; Gushi, K.; Murayama, N.; Tsuru, D. An aminopeptidase N from Escherichia coli HB1010: Purification and demonstration that the enzyme possesses arylamidase and peptidase activities (1988), Agric. Biol. Chem., 52, 217-225.
[McCaman 1982] McCaman, M.T.; Villarejo, M.R. Structured and catalytic properties of peptidase N from Escherichia coli K-12 (1982), Arch. Biochem. Biophys., 213, 384-394.
[Nakanishi 2002] Nakanishi, K.; Yaoi, K.; Nagino, Y.; Hara, H.; Kitami, M.; Atsumi, S.; Miura, N.; Sato, R. Aminopeptidase N isoforms from the midgut of Bombyx mori and Plutella xylostella - their classification and the factors that determine their binding specificity to Bacillus thuringiensis Cry1A toxin (2002), FEBS Lett., 519, 215-220.
[Contreras-Rodriguez 2003] Contreras-Rodriguez, A.; Ramirez-Zavala, B.; Contreras, A.; Schurig, G.G.; Sriranganathan, N.; Lopez-Merino, A. Purification and characterization of an immunogenic aminopeptidase of Brucella melitensis (2003), Infect. Immun., 71, 5238-5244.
[Byun 2001] Byun, T; Tang, M.; Sloma, A.; Brown, K.M.; Marumoto, C.; Fujii, M.; Blinkovsky, A.M. Aminopeptidase from Sphingomonas capsulata (2001), J. Biol. Chem., 276, 17902-17907.
[Acartuerk 2001] Acartuerk, F.; Parlatan, Z.I.; Saracoglu, O.F. Comparison of vaginal aminopeptidase enzymatic activities in various animals and in humans (2001), J. Pharm. Pharmacol., 53, 1499-1504.
[Irazusta 2003] Irazusta, J.; Larrinaga, G.; Agirregoitia, N.; Varona, A.; Casis, L. Effects of morphine administration and its withdrawal on rat brain aminopeptidase activities (2003), Regul. Pept., 110, 225-230.
[Barth 2005] Barth, A.; Siekel, P.; Sedlarova, E.; Valent, A.; Tokhtaeva, E. Study of immobilized and extracellular aminopeptidases of watermelon (2005), Acta Histochem., 107, 253-259.
[Taracha 2004] Taracha, E.; Habrat, B.; Lehner, M.; Wislowska, A.; Woronowicz, B.T.; Bogulas, M.; Charewicz, J.; Markuszewski, C.; Plaznik, A. Alanine aminopeptidase activity in urine: a new marker of chronic alcohol abuse? (2004), Alcohol. Clin. Exp. Res., 28, 729-735.
[Saitoh 2006] Saitoh, Y.; Koizumi, K.; Minami, T.; Sekine, K.; Sakurai, H.; Saiki, I. A derivative of aminopeptidase inhibitor (BE15) has a dual inhibitory effect of invasion and motility on tumor and endothelial cells (2006), Biol. Pharm. Bull., 29, 709-712.
[Yamauchi 2001] Yamauchi, Y.; Ejiri, Y.; Tanaka, K. Purification of an aminopeptidase preferentially releasing N-terminal alanine from cucumber leaves and its identification as a plant aminopeptidase N (2001), Biosci. Biotechnol. Biochem., 65, 2802-2805.
[Migita 2006] Migita, K.; Nishimura, T. Purification and characterization of a Cl--activated aminopeptidase from bovine skeletal muscle (2006), Biosci. Biotechnol. Biochem., 70, 1110-1117.
[Shim 2004] Shim, J.S.; Lee, H.S.; Shin, J.; Kwon, H.J. Psammaplin A, a marine natural product, inhibits aminopeptidase N and suppresses angiogenesis in vitro (2004), Cancer Lett., 203, 163-169.
[Aozuka 2004] Aozuka, Y.; Koizumi, K.; Saitoh, Y.; Ueda, Y.; Sakurai, H.; Saiki, I. Anti-tumor angiogenesis effect of aminopeptidase inhibitor bestatin against B16-BL6 melanoma cells orthotopically implanted into syngeneic mice (2004), Cancer Lett., 216, 35-42.
[Umetsu 2003] Umetsu, H.; Arai, M.; Ota, T.; Kudo, R.; Sugiura, H.; Ishiyama, H.; Sasaki, K. Purification and properties of an aminopeptidase from the mid-gut gland of scallop (Patinopecten yessoensis) (2003), Comp. Biochem. Physiol. B, 136B, 935-942.
[Sihn 2006] Sihn, G.; Savary, K.; Michaud, A.; Fournie-Zaluski, M.C.; Roques, B.P.; Corvol, P.; Gasc, J.M. Aminopeptidase N during the ontogeny of the chick (2006), Differentiation, 74, 119-128.
[Stephens 2004] Stephens, E.; Sugars, J.; Maslen, S.L.; Williams, D.H.; Packman, L.C.; Ellar, D.J. The N-linked oligosaccharides of aminopeptidase N from Manduca sexta: site localization and identification of novel N-glycan structures (2004), Eur. J. Biochem., 271, 4241-4258.
[Wang 2005a] Wang, G.R.; Liang, G.M.; Wu, K.M.; Guo, Y.Y. Gene cloning and sequencing of aminopeptidase N3, a putative receptor for Bacillus thuringiensis insecticidal Cry1Ac toxin in Helicoverpa armigera (Lepidoptera: Noctuidae) (2005), Eur. J. Entomol., 102, 13-19.
[Caprioglio 2004] Caprioglio, D.R. Yeast aminopeptidases Ape2, Aap1' and Yin7 (2004), Handbook of Proteolytic Enzymes (Barrett, J. ; Rawlings, N. D. ; Woessner, J. F. , eds), 1, 316-318.
[Turner 2004] Turner, A.J. Membrane alanyl aminopeptidase (2004), Handbook of Proteolytic Enzymes (Barrett, J. ; Rawlings, N. D. ; Woessner, J. F. , eds. ), 1, 289-294.
[Adang 2004] Adang, M.J. Insect aminopeptidase N (2004), Handbook of Proteolytic Enzymes (Barrett, J. ; Rawlings, N. D. ; Woessner, J. F. , eds. ), 1, 296-299.
[Butler 2004] Butler, M.J. Aminopeptidase N (Streptomyces lividans) (2004), Handbook of Proteolytic Enzymes (Barrett, J. ; Rawlings, N. D. ; Woessner, J. F. , eds. ), 1, 322-323.
[Gabrilovac 2004] Gabrilovac, J.; Cupic, B.; Breljak, D.; Zekusic, M.; Boranic, M. Expression of CD13/aminopeptidase N and CD10/neutral endopeptidase on cultured human keratinocytes (2004), Immunol. Lett., 91, 39-47.
[Wang 2005b] Wang, P.; Zhang, X.; Zhang, J. Molecular characterization of four midgut aminopeptidase N isozymes from the cabbage looper, Trichoplusia ni (2005), Insect Biochem. Mol. Biol., 35, 611-620.
[Chang 2005] Chang, Y.W.; Chen, S.C.; Cheng, E.C.; Ko, Y.P.; Lin, Y.C.; Kao, Y.R.; Tsay, Y.G.; Yang, P.C.; Wu, C.W.; Roffler, S.R. CD13 (aminopeptidase N) can associate with tumor-associated antigen L6 and enhance the motility of human lung cancer cells (2005), Int. J. Cancer, 116, 243-252.
[Kehlen 2004] Kehlen, A.; Geisler, M.; Olsen, J.; Sablotzki, A.; Langner, J.; Riemann, D. IL-10 and TGF-beta differ in their regulation of aminopeptidase N/CD13 expression in monocytes (2004), Int. J. Mol. Med., 13, 877-882.
[Shitomi 2006] Shitomi, Y.; Hayakawa, T.; Hossain, D.M.; Higuchi, M.; Miyamoto, K.; Nakanishi, K.; Sato, R.; Hori, H. A novel 96-kDa aminopeptidase localized on epithelial cell membranes of Bombyx mori midgut, which binds to Cry1Ac toxin of Bacillus thuringiensis (2006), J. Biochem., 139, 223-233.
[Alfalah 2006] Alfalah, M.; Krahn, M.P.; Wetzel, G.; von Horsten, S.; Wolke, C.; Hooper, N.; Kalinski, T.; Krueger, S.; Naim, H.Y.; Lendeckel, U. A mutation in aminopeptidase N (CD13) isolated from a patient suffering from leukemia leads to an arrest in the endoplasmic reticulum (2006), J. Biol. Chem., 281, 11894-11900.
[Cowburn 2006] Cowburn, A.S.; Sobolewski, A.; Reed, B.J.; Deighton, J.; Murray, J.; Cadwallader, K.A.; Bradley, J.R.; Chilvers, E.R. Aminopeptidase N (CD13) regulates tumor necrosis factor-alpha-induced apoptosis in human neutrophils (2006), J. Biol. Chem., 281, 12458-12467.
[Agirregoitia 2005] Agirregoitia, N.; Laiz-Carrion, R.; Varona, A.; Rio, M.P.; Mancera, J.M.; Irazusta, J. Distribution of peptidase activity in teleost and rat tissues (2005), J. Comp. Physiol. B, 175, 433-444.
[Mabjeesh 2005] Mabjeesh, S.J.; Gal-Garber, O.; Milgram, J.; Feuermann, Y.; Cohen-Zinder, M.; Shamay, A. Aminopeptidase N gene expression and abundance in caprine mammary gland is influenced by circulating plasma peptide (2005), J. Dairy Sci., 88, 2055-2064.
[Jamadar 2003] Jamadar, V.K.; Jamdar, S.N.; Dandekar, S.P.; Harikumar, P. Purification and characterization of aminopeptidase from chicken intestine (2003), J. Food Sci., 68, 438-443.
[Mina-Osorio 2006a] Mina-Osorio, P.; Shapiro, L.H.; Ortega, E. CD13 in cell adhesion: aminopeptidase N (CD13) mediates homotypic aggregation of monocytic cells (2006), J. Leukocyte Biol., 79, 719-730.
[Fetterer 2005] Fetterer, R.H.; Miska, K.B.; Barfield, R.C. Partial purification and characterization of an aminopeptidase from Eimeria tenella (2005), J. Parasitol., 91, 1280-1286.
[Kunii 2005] Kunii, R.; Nemoto, E.; Kanaya, S.; Tsubahara, T.; Shimauchi, H. Expression of CD13/aminopeptidase N on human gingival fibroblasts and up-regulation upon stimulation with interleukin-4 and interleukin-13 (2005), J. Periodontal Res., 40, 138-146.
[Bauvois 2006] Bauvois, B.; Dauzonne, D. Aminopeptidase-N/CD13 (EC 3.4.11.2) inhibitors: chemistry, biological evaluations, and therapeutic prospects (2006), Med. Res. Rev., 26, 88-130.
[Masler 2004] Masler, E.P. Comparison of alanine aminopeptidase activities in Heterodera glycines and Caenorhabditis elegans (2004), Nematology, 6, 223-229.
[Gasparello-Clemente 2003] Gasparello-Clemente, E.; Casis, L.; Varona, A.; Gil, J.; Irazusta, J.; Silveira, P.F. Aminopeptidases in visceral organs during alterations in body fluid volume and osmolality (2003), Peptides, 24, 1367-1372.
[Krstanovic 2006] Krstanovic, M.; Brgles, M.; Halassy, B.; Frkanec, R.; Vrdoljak, A.; Branovic, K.; Tomasic, J.; Benedetti, F. Purification and characterization of L,(L/D)-aminopeptidase from guinea pig serum (2006), Prep. Biochem. Biotechnol., 36, 175-195.
[Golich 2006] Golich, F.C.; Han, M.; Crowder, M.W. Over-expression, purification, and characterization of aminopeptidase N from Escherichia coli (2006), Protein Expr. Purif., 47, 634-639.
[Onohara 2006] Onohara, Y.; Nakajima, Y.; Ito, K.; Xu, Y.; Nakashima, K.; Ito, T.; Yoshimoto, T. Crystallization and preliminary X-ray characterization of aminopeptidase N from Escherichia coli (2006), Acta Crystallogr. Sect. F, 62, 699-701.
[Hatanaka 2007] Hatanaka, T.; Arima, J.; Uraji, M.; Uesugi, Y.; Iwabuchi, M. Characterization, cloning, sequencing, and expression of an aminopeptidase N from Streptomyces sp. TH-4 (2007), Appl. Microbiol. Biotechnol., 74, 347-356.
[Budatha 2007] Budatha, M.; Meur, G.; Kirti, P.B.; Dutta Gupta, A. Characterization of Bacillus thuringiensis Cry toxin binding novel GPI anchored aminopeptidase from fat body of the moth Spodoptera litura (2007), Biotechnol. Lett., 29, 1651-1657.
[Contreras-Rodriguez 2006] Contreras-Rodriguez, A.; Seleem, M.N.; Schurig, G.G.; Sriranganathan, N.; Boyle, S.M.; Lopez-Merino, A. Cloning, expression and characterization of immunogenic aminopeptidase N from Brucella melitensis (2006), FEMS Immunol. Med. Microbiol., 48, 252-256.
[Nocek 2007] Nocek, B.; Mulligan, R.; Bargassa, M.; Collart, F.; Joachimiak, A. Crystal structure of aminopeptidase N from human pathogen Neisseria meningitidis (2007), Proteins Struct. Funct. Bioinform., 70, 273-279.
[Zhang 2008a] Zhang, R.; Hua, G.; Andacht, T.M.; Adang, M.J. A 106-kDa aminopeptidase is a putative receptor for Bacillus thuringiensis Cry11Ba toxin in the mosquito Anopheles gambiae (2008), Biochemistry, 47, 11263-11272.
[Zhang 2008b] Zhang, X.; Xu, W. Aminopeptidase N (APN/CD13) as a target for anti-cancer agent design (2008), Curr. Med. Chem., 15, 2850-2865.
[Cai 2008] Cai, J.; Kehoe, O.; Smith, G.M.; Hykin, P.; Boulton, M.E. The angiopoietin/Tie-2 system regulates pericyte survival and recruitment in diabetic retinopathy (2008), Invest. Ophthalmol. Vis. Sci., 49, 2163-2171.
[Mina-Osorio 2008] Mina-Osorio, P. The moonlighting enzyme CD13: old and new functions to target (2008), Trends Mol. Med., 14, 361-371.
[Bhosale 2010] Bhosale, M.; Pande, S.; Kumar, A.; Kairamkonda, S.; Nandi, D. Characterization of two M17 family members in Escherichia coli, Peptidase A and Peptidase B (2010), Biochem. Biophys. Res. Commun., 395, 76-81.
[Chen 2009] Chen, J.; Aimanova, K.G.; Pan, S.; Gill, S.S. Identification and characterization of Aedes aegypti aminopeptidase N as a putative receptor of Bacillus thuringiensis Cry11A toxin (2009), Insect Biochem. Mol. Biol., 39, 688-696.
[Liu 2009b] Liu, B.; Li, G.; Sui, X.; Yin, J.; Wang, H.; Ren, X. Expression and functional analysis of porcine aminopeptidase N produced in prokaryotic expression system (2009), J. Biotechnol., 141, 91-96.
[Nam 2010] Nam, E.; Lee, C. Contribution of the porcine aminopeptidase N (CD13) receptor density to porcine epidemic diarrhea virus infection (2010), Vet. Microbiol., 144, 41-50.
[Weglarz-Tomczak 2013] Weglarz-Tomczak, E.; Poreba, M.; Byzia, A.; Berlicki, L.; Nocek, B.; Mulligan, R.; Joachimiak, A.; Drag, M.; Mucha, A. An integrated approach to the ligand binding specificity of Neisseria meningitidis M1 alanine aminopeptidase by fluorogenic substrate profiling, inhibitory studies and molecular modeling (2013), Biochimie, 95, 419-428.
[Pillay 2013] Pillay, D.; Boulange, A.F.; Coustou, V.; Baltz, T.; Coetzer, T.H. Recombinant expression and biochemical characterisation of two alanyl aminopeptidases of Trypanosoma congolense (2013), Exp. Parasitol., 135, 675-684.
[Bhosale 2013] Bhosale, M.; Kumar, A.; Das, M.; Bhaskarla, C.; Agarwal, V.; Nandi, D. Catalytic activity of Peptidase N is required for adaptation of Escherichia coli to nutritional downshift and high temperature stress (2013), Microbiol. Res., 168, 56-64.
[Shibata 2016] Shibata, M.; Koike, M.; Kusumi, S.; Sato, N.; Uchiyama, Y. A specific tripeptidyl substrate for tripeptidyl peptidase activity is effectively hydrolyzed by alanyl aminopeptidase/aminopeptidase N/CD13 in the rat kidney (2016), Arch. Histol. Cytol., 76, 1-8 .
[Gong 2016] Gong, Q.; Shi, W.; Li, L.; Ma, H. Leucine aminopeptidase may contribute to the intrinsic resistance of cancer cells toward cisplatin as revealed by an ultrasensitive fluorescent probe (2016), Chem. Sci., 7, 788-792 .
[Bizon 2017] Bizon, A.; Milnerowicz, H. The effect of passive and active exposure to tobacco smoke on lipid profile parameters and the activity of certain membrane enzymes in the blood of women in the first trimester of pregnancy (2017), Environ. Toxicol. Pharmacol., 53, 74-80 .
[Quesada 2017] Quesada, A.; Segarra, A.B.; Montoro-Molina, S.; de Gracia, M.D.; Osuna, A.; O'Valle, F.; Gomez-Guzman, M.; Vargas, F.; Wangensteen, R. Glutamyl aminopeptidase in microvesicular and exosomal fractions of urine is related with renal dysfunction in cisplatin-treated rats (2017), PLoS ONE, 12, e0175462 .